Cholesterol Regulatory Pathway (SBML model, repository sybila/biodivine-boolean-models) (part 1 of 2)

Publication: PMID 19025648

BACKGROUND: Qualitative dynamics of small gene regulatory networks have been studied in quite some details both with synchronous and asynchronous analysis. However, both methods have their drawbacks: synchronous analysis leads to spurious attractors and asynchronous analysis lacks computational efficiency, which is a problem to simulate large networks. We addressed this question through the analysis of a major biosynthesis pathway. Indeed the cholesterol synthesis pathway plays a pivotal role in dislypidemia and, ultimately, in cancer through intermediates such as mevalonate, farnesyl pyrophosphate and geranyl geranyl pyrophosphate, but no dynamic model of this pathway has been proposed until now. RESULTS: We set up a computational framework to dynamically analyze large biological networks. This framework associates a classical and computationally efficient synchronous Boolean analysis with a newly introduced method based on Markov chains, which identifies spurious cycles among the results of the synchronous simulation. Based on this method, we present here the results of the analysis of the cholesterol biosynthesis pathway and its physiological regulation by the Sterol Response Element Binding Proteins (SREBPs), as well as the modeling of the action of statins, inhibitor drugs, on this pathway. The in silico experiments show the blockade of the cholesterol endogenous synthesis by statins and its regulation by SREPBs, in full agreement with the known biochemical features of the pathway. CONCLUSION: We believe that the method described here to identify spurious cycles opens new routes to compute large and biologically relevant models, thanks to the computational efficiency of synchronous simulation. Furthermore, to the best of our knowledge, we present here the first dynamic systems biology model of the human cholesterol pathway and several of its key regulatory control elements, hoping it would provide a good basis to perform in silico experiments and confront the resulting properties with published and experimental data. The model of the cholesterol pathway and its regulation, along with Boolean formulae used for simulation are available on our web site http://Bioinformaticsu613.free.fr. Graphical results of the simulation are also shown online. The SBML model is available in the BioModels database http://www.ebi.ac.uk/biomodels/ with submission ID: MODEL0568648427.

Compartments: cytosol

Species
- Septdehydrocholesterol: symbol S_1; initial 0; levels 0-1. 7-dehydrocholesterol Molecular Formula: C
- Desmosterol: symbol S_2; initial 0; levels 0-1. Desmosterol Molecular Formula:
- FPP_Synthase_RNA: symbol S_3; initial 0; levels 0-1. Transcript of: FDPS far
- Dimethyl_allyl_pyrophosphate: symbol S_4; initial 0; levels 0-1. 3,3-dimethylallyl pyrophosphate Molecular Formula: C
- Farnesyl_pyrophosphate: symbol S_5; initial 0; levels 0-1. farnesyl pyrophosphate Molecular Formula: C
- HMG_CoA_Synthase: symbol S_6; initial 0; levels 0-1. Can occur in the mitochondria or in the cytoplasm: Hydroxymethylglutaryl-CoA synthase, mitochondrial (Homo sapiens), UniProt ID: P54868 Hydroxymethylglutaryl-CoA synthase, cytoplasmic (Homo sapiens
- HMG_CoA_Reductase_gene: symbol S_7; initial 0; levels 0-1. HMGCR ? 3-hydroxy-3-methylglutaryl-CoA reductase [Homo sapiens]
- Acetyl_CoA: symbol S_8; initial 0; levels 0-1. Acetyl Coenzyme A Molecular Formula:
- Statins: symbol S_9; initial 0; levels 0-1. A family of drugs that are HMG-CoA reductase inhibitors that lower cholesterol by inhibiting the enzyme HMG-CoA reductase, which is rate-limiting in the cholesterol synthesis pathway [1]. A potent example of a statin is: Lovastatin,
- Acetyl_CoA_acetyltransferase_RNA: symbol S_10; initial 0; levels 0-1. RNA transcript from either Mitochondrial: ACAT1
- FPP_Synthase: symbol S_11; initial 0; levels 0-1. Farnesyl pyrophosphate synthase UniProt ID: P14324
- pSREBP: symbol S_12; initial 0; levels 0-1. Precursor to SREBP (mostly SREBP2 but to a lesser degree SREBP1) Sterol regulatory element-binding protein 1 (Homo sapiens), UniProt ID:P36956 Sterol regulatory element-binding protein 2 (Homo sapiens), UniProt ID:&
- Isopentenyl_pyrophosphate: symbol S_13; initial 0; levels 0-1. isopentenyl pyrophosphate Molecular Formula: C
- Cholesterol: symbol S_14; initial 0; levels 0-1. Important biological molecule and precursor to vitamins and steroids. PubChem ID:5997
- Acetoacetyl_CoA: symbol S_15; initial 0; levels 0-1. Acetoacetyl CoA Molecular Formula:
- HMG_CoA_Reductase_RNA: symbol S_16; initial 0; levels 0-1. Transcript of: HMGCR ? 3-hydroxy-3-methylglutaryl-CoA reductase [Homo sapiens]
- Insig_SREBP_SCAP: symbol S_17; initial 0; levels 0-1. Complex of proteins containing Insig1, SREBP (mostly SREBP2 but to a lesser degree SREBP1) and SCAP: Insulin-induced gene 1 protein (Homo sapiens), UniProt ID: O15503
- Acetyl_CoA_acetyltransferase: symbol S_18; initial 0; levels 0-1. Can exist in the mitochondria or in the cytosol. Acetyl-CoA acetyltransferase, cytosolic (Homo sapiens), UniProt ID:Q9BWD1 Ac
- Cyp51_gene: symbol S_19; initial 0; levels 0-1. CYP51A1 cytochrome P450, family 51, subfamily A, polypeptide 1 [ Homo sapiens (human) ], Gene ID: 1595
- mSREBP: symbol S_20; initial 0; levels 0-1. SREBP (mostly SREBP2 but to a lesser degree SREBP1) Sterol regulatory element-binding protein 1 (Homo sapiens), UniProt ID:P36956 Sterol regulatory element-binding protein 2 (Homo sapiens),
- Mevalonic_Acid: symbol S_21; initial 0; levels 0-1. Mevalonic Acid Molecular Formula: C
- HMG_CoA: symbol S_22; initial 0; levels 0-1. 3-hydroxy-3-methylglutaryl-coenzyme A Molecular Formula: C
- HMG_CoA_Synthase_gene: symbol S_23; initial 0; levels 0-1. Two genes to produce the two HMG synthase proteins which function in the mitochondria or cytoplasm: HMGCS2 ? 3-hydroxy-3-methylglutaryl-CoA synthase 2 (mitochondr